Organism: Mus musculus
Source: miRTarBase
Content: experimentally tested microRNA to target interactions; genes are those of the organism named

Repressed targets with strong evidence (2):
- Bace1 (beta-site APP cleaving enzyme 1): Luciferase reporter assay, Western blot; PMID 26710318
- Cxcl13 (C-X-C motif chemokine ligand 13): ELISA, Immunofluorescence, Immunohistochemistry, Luciferase reporter assay, qRT-PCR; PMID 26752644

Weak evidence from HITS-CLIP, PMID 19536157 (1):
Mmp12

Weak evidence from HITS-CLIP, PMID 21258322 (4):
- Nr5a2 (nuclear receptor subfamily 5, group A, member 2)
- Intu (inturned planar cell polarity protein)
- Utp23 (UTP23 small subunit processome component)
- Colec12 (collectin sub-family member 12)

Weak evidence from HITS-CLIP, PMID 23142080 (10):
Arsk Emc3 Fmnl2 Frmd4a Gdi2 Ifi204 Lrig2 Nelfa Opn5 Sp1

Weak evidence from HITS-CLIP, PMID 23597149 (1):
- Gjc3 (gap junction protein, gamma 3)

Weak evidence from HITS-CLIP, PMID 25083871 (29):
- Stxbp4 (syntaxin binding protein 4)
- Mnat1 (menage a trois 1)
- Nfia (nuclear factor I/A)
- Tbl1xr1 (Tbl1x/y related 1)
- Crispld2 (cysteine-rich secretory protein LCCL domain containing 2)
- Id4 (inhibitor of DNA binding 4)
- Bach2 (BTB and CNC homology, basic leucine zipper transcription factor 2)
- Srek1 (splicing regulatory glutamine/lysine-rich protein 1)
- Qpct (glutaminyl-peptide cyclotransferase (glutaminyl cyclase))
- Acbd5 (acyl-Coenzyme A binding domain containing 5)
- Rprd2 (regulation of nuclear pre-mRNA domain containing 2)
- Ildr2 (immunoglobulin-like domain containing receptor 2)
- Stk32a (serine/threonine kinase 32A)
- 4933427D06Rik (RIKEN cDNA 4933427D06 gene)
- Epm2aip1 (EPM2A interacting protein 1)
- Samd4 (sterile alpha motif domain containing 4)
- Hnrnpa3 (heterogeneous nuclear ribonucleoprotein A3)
- Slc26a5 (solute carrier family 26, member 5)
- Ces2g (carboxylesterase 2G)
- Peak1 (pseudopodium-enriched atypical kinase 1)
- Tmem33 (transmembrane protein 33)
- Sltm (SAFB-like, transcription modulator)
- Sp6 (trans-acting transcription factor 6)
- Heca (hdc homolog, cell cycle regulator)
- Armc1 (armadillo repeat containing 1)
- Noc3l (NOC3 like DNA replication regulator)
- Ptprb (protein tyrosine phosphatase receptor type B)
- Cpox (coproporphyrinogen oxidase)
- Ccdc138 (coiled-coil domain containing 138)

microRNA: mmu-miR-186-5p
